Transcriptional regulation of Th9 cell generation
IL-9 and Th9 cells in health and diseases—from tolerance to immunopathology. Junhui Li, et al. Cytokine Growth Factor Rev. ;37:47-55. PMC5632571, Fig 1

Transcriptional regulation of Th9 cell generation. The generation of Th9 cells from naive CD4+ T cells requires T cell receptor (TCR) signaling, IL-2 and stimulation by a combination of TGF-β and IL-4. Thus, TCR-nuclear factor of activated T cells (NFAT), IL-2–signal transducer and activator of transcription 5 (STAT5) and IL-4–STAT6 signaling, as well as TGFβ-mediated diversion from Th2 cell differentiation pathway, synergistically induce Th9 differentiation. Though these signaling was sufficient for the development of Th9 cells, costimulation signaling pathways have been identified that drive robust Th9 generation. Costimulatory molecules in TNF receptor superfamily, including OX40, GITR and DR3, can activate NF-kB which will translocate to the nucleus to induce gene expression. IRF4, interferon (IFN)-regulatory factor 4; BATF, basic leucine zipper transcription factor ATF-like; CGRP, calcitonin gene-related peptide; DLL, Delta-like ligand; GATA3, GATA-binding protein 3; OX40L, OX40 ligand; TSLP, thymic stromal lymphopoietin.

Automatic matches of the figure's words to Homo sapiens gene names (unchecked): APC, CD28, BATF, IRF4, GATA3, CD80, CD86
